Mitochondrial complex I assembly model OXPHOS system
Homo sapiens pathway, WikiPathways WP4324
Classified as: oxidative phosphorylation pathway; electron transport chain pathway

This pathway shows how all 45 different subunits are assembled into complex 1 (relevant for the electron transport chain, also known as OXPHOS system), which chaperones (visualized with a small circle and a "C') and which post-translational modifications (a dimethylation on NDUFS2 and hydroxylation on NDUFS7, both in the Q-module) are needed for this assembly.
Most of the steps involved in this intricate process have been described in separate literature references, which have been combined in a review by Alba Signes and Erika Fernandez-Vizarra. If possible (based on the size of the protein in KD and available protein structures in Uniprot), the color of the protein structure drawings have been matched to the annotated protein DataNodes.
Abbreviations: IM, inner membrane; IMS, intermembrane space.

Interactions (the order is not curated; it follows the arrows of the diagram):
1. (MT-ND5, NDUFB2, NDUFB3, NDUFB7, NDUFB8, NDUFB9, NDUFAB1) binds (MT-ND5, NDUFB2, NDUFB3, NDUFB7, NDUFB8, NDUFB9, NDUFAB1, DMAC1) (bound by DMAC1; PMID 27626371, 27720676)
2. (NDUFB5, NDUFB10, NDUFB11) binds (NDUFB5, NDUFB10, NDUFB11, NDUFB6) (bound by NDUFB6)
3. (NDUFB5, NDUFB10, NDUFB11, NDUFB6) binds (NDUFB5, NDUFB10, NDUFB11, NDUFB6, MT-ND4, NDUFB1, NDUFB4) (bound by (MT-ND4, NDUFB1, NDUFB4))
4. (COA1 {C}, MTND2, NDUFC1, NDUFC2, NDUFAF1, ECSIT, ACAD9) binds (MT-ND3 (COA1), MTND2, NDUFC1, NDUFC2, NDUFAF1, ECSIT, ACAD9, COA1 {C}) (bound by MT-ND3 (COA1); PMID 22982022)
5. (MT-ND3 (COA1), MTND2, NDUFC1, NDUFC2, NDUFAF1, ECSIT, ACAD9, COA1 {C}) binds (TMEM186 {C}, MT-ND6, MT-ND4L, MT-ND3 (COA1), MTND2, NDUFC1, NDUFC2, NDUFAF1, ECSIT, ACAD9, COA1 {C}, TMEM126B) (bound by TMEM126B, (MT-ND6, MT-ND4L); PMID 22982022)
6. (TMEM186 {C}, MT-ND6, MT-ND4L, MT-ND3 (COA1), MTND2, NDUFC1, NDUFC2, NDUFAF1, ECSIT, ACAD9, COA1 {C}, TMEM126B) binds (TMEM186 {C}, COA1 {C}, MT-ND6, MT-ND4L, MT-ND3 (COA1), MTND2, NDUFC1, NDUFC2, NDUFAF1, ECSIT, ACAD9, NDUFA1, NDUFA10, NDUFS5) (bound by (NDUFA1, NDUFA10, NDUFS5); PMID 27626371, 27720676)
7. (TMEM186 {C}, COA1 {C}, MT-ND6, MT-ND4L, MT-ND3 (COA1), MTND2, NDUFC1, NDUFC2, NDUFAF1, ECSIT, ACAD9, NDUFA1, NDUFA10, NDUFS5) binds (MT-ND6, MT-ND4L, MT-ND3 (COA1), MTND2, NDUFC1, NDUFC2, NDUFAF1, ECSIT, ACAD9, NDUFA1, NDUFA10, NDUFS5, FOXRED1, ATP5SL (DMAC2), TMEM70, TMEM186 {C}, COA1 {C}) (bound by (NDUFB5, NDUFB10, NDUFB11, NDUFB6, MT-ND4, NDUFB1, NDUFB4) (itself bound by (FOXRED1, ATP5SL (DMAC2), TMEM70)))
8. (MT-ND6, MT-ND4L, MT-ND3 (COA1), MTND2, NDUFC1, NDUFC2, NDUFAF1, ECSIT, ACAD9, NDUFA1, NDUFA10, NDUFS5, FOXRED1, ATP5SL (DMAC2), TMEM70, TMEM186 {C}, COA1 {C}) binds (MT-ND6, MT-ND4L, MT-ND3 (COA1), MTND2, NDUFC1, NDUFC2, NDUFAF1, ECSIT, ACAD9, NDUFA1, NDUFA10, NDUFS5, FOXRED1, ATP5SL (DMAC2), TMEM70, TMEM186 {C}, COA1 {C}, [4Fe-4A] clusters, NDUFS3, NDUFA5, NDUFS2, NDUFS8, NDUFS7, NDUFAF6, NDUFAF3 {C}, NDUFAF4 {C}, MT-ND1, TIMMDC1 {C}, NDUFA3, NDUFA8, NDUFA13) (bound by ([4Fe-4A] clusters, NDUFS3, NDUFA5, NDUFS2, NDUFS8, NDUFS7, NDUFAF6, NDUFAF3 {C}, NDUFAF4 {C}, MT-ND1, TIMMDC1 {C}, NDUFA3, NDUFA8, NDUFA13))
9. (MT-ND6, MT-ND4L, MT-ND3 (COA1), MTND2, NDUFC1, NDUFC2, NDUFAF1, ECSIT, ACAD9, NDUFA1, NDUFA10, NDUFS5, FOXRED1, ATP5SL (DMAC2), TMEM70, TMEM186 {C}, COA1 {C}, [4Fe-4A] clusters, NDUFS3, NDUFA5, NDUFS2, NDUFS8, NDUFS7, NDUFAF6, NDUFAF3 {C}, NDUFAF4 {C}, MT-ND1, TIMMDC1 {C}, NDUFA3, NDUFA8, NDUFA13) binds (MT-ND5, NDUFB2, NDUFB3, NDUFB7, NDUFB8, NDUFB9, NDUFAB1, DMAC1, NDUFAF2, MT-ND6, MT-ND4L, MT-ND3 (COA1), MTND2, NDUFC1, NDUFC2, NDUFAF1, ECSIT, ACAD9, NDUFA1, NDUFA10, NDUFS5, FOXRED1, ATP5SL (DMAC2), TMEM70, TMEM186 {C}, COA1 {C}, [4Fe-4A] clusters, NDUFS3, NDUFA5, NDUFS2, NDUFS8, NDUFS7, NDUFAF6, NDUFAF3 {C}, NDUFAF4 {C}, MT-ND1, TIMMDC1 {C}, NDUFA3, NDUFA8, NDUFA13) (bound by NDUFAF2, (MT-ND5, NDUFB2, NDUFB3, NDUFB7, NDUFB8, NDUFB9, NDUFAB1, DMAC1); This intermediate only lacking the N-module is stabilized by NDUFAF2/NDUFA12L/B17.2L; PMID 27626371, 17383918, 16200211)
10. (MT-ND5, NDUFB2, NDUFB3, NDUFB7, NDUFB8, NDUFB9, NDUFAB1, DMAC1, NDUFAF2, MT-ND6, MT-ND4L, MT-ND3 (COA1), MTND2, NDUFC1, NDUFC2, NDUFAF1, ECSIT, ACAD9, NDUFA1, NDUFA10, NDUFS5, FOXRED1, ATP5SL (DMAC2), TMEM70, TMEM186 {C}, COA1 {C}, [4Fe-4A] clusters, NDUFS3, NDUFA5, NDUFS2, NDUFS8, NDUFS7, NDUFAF6, NDUFAF3 {C}, NDUFAF4 {C}, MT-ND1, TIMMDC1 {C}, NDUFA3, NDUFA8, NDUFA13) binds (MT-ND5, NDUFB2, NDUFB3, NDUFB7, NDUFB8, NDUFB9, NDUFAB1, DMAC1, NDUFAF2, MT-ND6, MT-ND4L, MT-ND3 (COA1), MTND2, NDUFC1, NDUFC2, NDUFAF1, ECSIT, ACAD9, NDUFA1, NDUFA10, NDUFS5, FOXRED1, ATP5SL (DMAC2), TMEM70, [4Fe-4A] clusters, NDUFS3, NDUFA5, NDUFS2, NDUFS8, NDUFS7, NDUFAF6, MT-ND1, NDUFA3, NDUFA8, NDUFA13, NDUFA6, NDUFA7, NDUFA12, NDUFS4, NDUFS6, NDUFV3, NDUFV1, NDUFV2, NDUFS1, NDUFA2) (bound by (NDUFV1, NDUFV2, NDUFS1, NDUFA2) (itself bound by (NDUFA6, NDUFA7, NDUFA12, NDUFS4, NDUFS6, NDUFV3)); this step cleaves CHAPERONES (TMEM186 {C}, COA1 {C}, NDUFAF3 {C}, NDUFAF4 {C}, TIMMDC1 {C}))
11. NDUFS7 modifies NDUFS7 {COOH} (modified by NDUFAF5; PMID 27226634)
12. (NDUFS3, NDUFA5, NDUFS2 {M}) binds ([4Fe-4A] clusters, NDUFS3, NDUFA5, NDUFS2, NDUFS8, NDUFS7, NDUFAF6, NDUFAF3 {C}, NDUFAF4 {C}) (bound by NDUFAF6, (NDUFS8, NDUFS7 {COOH}), (NDUFAF3 {C}, NDUFAF4 {C}); cleaved by [4Fe-4A] clusters:NUBPL complex; PMID 27623250, 27626371, 20818383, 19752196, 27720676)
13. ([4Fe-4A] clusters, NDUFS3, NDUFA5, NDUFS2, NDUFS8, NDUFS7, NDUFAF6, NDUFAF3 {C}, NDUFAF4 {C}) binds ([4Fe-4A] clusters, NDUFS3, NDUFA5, NDUFS2, NDUFS8, NDUFS7, NDUFAF6, NDUFAF3 {C}, NDUFAF4 {C}, MT-ND1, TIMMDC1 {C}) (bound by TIMMDC1 {C}, MT-ND1)
14. ([4Fe-4A] clusters, NDUFS3, NDUFA5, NDUFS2, NDUFS8, NDUFS7, NDUFAF6, NDUFAF3 {C}, NDUFAF4 {C}, MT-ND1, TIMMDC1 {C}) binds ([4Fe-4A] clusters, NDUFS3, NDUFA5, NDUFS2, NDUFS8, NDUFS7, NDUFAF6, NDUFAF3 {C}, NDUFAF4 {C}, MT-ND1, TIMMDC1 {C}, NDUFA3, NDUFA8, NDUFA13) (bound by (NDUFA3, NDUFA8, NDUFA13); PMID 27720676)
15. NDUFS2 modifies NDUFS2 {M} (modified by NDUFAF7; Essentail modification for cI assembly; PMID 24838397, 24089531)
16. necessary to maintain normal MT-ND1 synthesis leads to (NDUFAF3 {C}, NDUFAF4 {C})
17. necessary to maintain normal MT-ND1 synthesis leads to NDUFAF6
18. NUBPL binds [4Fe-4A] clusters:NUBPL complex
19. [4Fe-4A] clusters:NUBPL complex cleaves [4Fe-4A] clusters (PMID 20818383, 19752196)
20. [4Fe-4A] clusters binds [4Fe-4A] clusters:NUBPL complex
21. (NDUFV1, NDUFV2) binds (NDUFV1, NDUFV2, NDUFS1, NDUFA2) (bound by (NDUFS1, NDUFA2, [4Fe-4A] clusters); PMID 27720676)
22. COMPLEX 1 leads to [Electron transport chain]

Also drawn, without a connecting line: TMEM186; COA1

Genes and proteins (59): ND5, NDUFB2, NDUFB3, NDUFB7, NDUFB8, NDUFB9, NDUFAB1, DMAC1, NDUFAF2, NDUFS3, NDUFB5, TIMMDC1, ND4, NDUFAF3, FOXRED1, NDUFV1, NDUFA5, ND1, NDUFA1, COA1, TMEM126B, NDUFS1, TMEM186, NDUFA6, NDUFA3, NDUFV2, NDUFA2, NDUFA7, NDUFA12, NDUFS4, NDUFS6, NDUFV3, NDUFB10, NDUFB11, NDUFB6, NDUFB1, NDUFB4, DMAC2, TMEM70, ND2, NDUFC1, NDUFC2, NDUFAF1, ECSIT, ACAD9, ND6, ND4L, NDUFA10, NDUFS5, NDUFAF6, NUBPL, NDUFS2, NDUFAF7, NDUFS8, NDUFAF5, NDUFS7, NDUFAF4, NDUFA8, NDUFA13

Metabolites: [4Fe-4A] clusters (CHEBI:64607)

Linked pathways: Electron transport chain
Diagram labels: Complex I assembly: EC 1.6.5.3; ND5-module; ND4-module; ND2-module; Mitochondrial Complex I Assembly (MCIA) complex; Q/ND1-module; Q-module; Matrix; N-module; Additional subunits for final complex formation; Timeline of incorporation
Notes on components:
- DMAC1: DMAC1/TMEM261 is implicated in the stabilization and/or assembly of the ND5-module
- NDUFAF2: Stabilising intermediated only lacking the N-module
- NDUFS3: 30.2 KDa (protein atlas)
- TIMMDC1 {C}: remains bound to the Q/ND1 subassembly until the last maturation steps.
- TMEM126B: Not in Figure at first step, but written down in text!
- NDUFB4: Not believed to be involved in catalysis
- TMEM70: aka cV assembly factor
- NDUFAF6: seems to participate in the assembly of the Q-module
- NDUFAF6: necessary to maintain normal MT-ND1 synthesis
- NDUFAF7: 49.2 kD (proteinatlas)
- NDUFS8: The encoded protein(TYKY) contains two [4Fe-4S] ferredoxin consensus patterns [PMID: 9837812]
- NDUFAF3 {C}: Remain bound to this module until the final assembly steps
- NDUFAF4 {C}: Remain bound to this module until the final assembly steps
Literature for components:
- DMAC1: PMID 27626371
- NDUFAF2: PMID 16200211, 17383918, 27626371
- TIMMDC1 {C}: PMID 24191001, 24344204
- FOXRED1: PMID 20818383, 20858599, 25678554, 27215383
- COA1 {C}: PMID 27720676, 22356826, 23260140
- TMEM186 {C}: PMID 27720676
- ATP5SL (DMAC2): PMID 27626371, 24191001
- TMEM70: PMID 24564666, 25678554, 27720676
- NDUFAF1: PMID 16218961, 17557076
- ECSIT: PMID 17344420
- ACAD9: PMID 20816094, 21057504
- COA1 {C}: PMID 23260140, 22356826
- COA1 {C}: PMID 22356826, 23260140
- NDUFAF6: PMID 18614015
- NDUFS8: PMID 9837812
- NDUFAF4 {C}: PMID 18179882
- COA1: PMID 27720676, 22356826, 23260140
- TMEM186: PMID 27720676
- COA1: PMID 23260140, 22356826
- COA1: PMID 22356826, 23260140
References:
- Guarani V et al. (2014) TIMMDC1/C3orf1 functions as a membrane-embedded mitochondrial complex I assembly factor through association with the MCIA complex. Mol Cell Biol. PMID 24344204
- Hejzlarová K et al. (2014) Nuclear genetic defects of mitochondrial ATP synthase. Physiol Res. PMID 24564666
- Pagliarini DJ et al. (2008) A mitochondrial protein compendium elucidates complex I disease biology. Cell. PMID 18614015
- Ogilvie I et al. (2005) A molecular chaperone for mitochondrial complex I assembly is mutated in a progressive encephalopathy. J Clin Invest. PMID 16200211
- Formosa LE et al. (2015) Characterization of mitochondrial FOXRED1 in the assembly of respiratory chain complex I. Hum Mol Genet. PMID 25678554
- Calvo SE et al. (2010) High-throughput, pooled sequencing identifies mutations in NUBPL and FOXRED1 in human complex I deficiency. Nat Genet. PMID 20818383
- Sheftel AD et al. (2009) Human ind1, an iron-sulfur cluster assembly factor for respiratory complex I. Mol Cell Biol. PMID 19752196
- Mick DU et al. (2012) MITRAC links mitochondrial protein translocation to respiratory-chain assembly and translational regulation. Cell. PMID 23260140
- Fassone E et al. (2010) FOXRED1, encoding an FAD-dependent oxidoreductase complex-I-specific molecular chaperone, is mutated in infantile-onset mitochondrial encephalopathy. Hum Mol Genet. PMID 20858599
- Heide H et al. (2012) Complexome profiling identifies TMEM126B as a component of the mitochondrial complex I assembly complex. Cell Metab. PMID 22982022
- Vogel RO et al. (2007) Investigation of the complex I assembly chaperones B17.2L and NDUFAF1 in a cohort of CI deficient patients. Mol Genet Metab. PMID 17383918
- Haack TB et al. (2010) Exome sequencing identifies ACAD9 mutations as a cause of complex I deficiency. Nat Genet. PMID 21057504
- Saada A et al. (2009) Mutations in NDUFAF3 (C3ORF60), encoding an NDUFAF4 (C6ORF66)-interacting complex I assembly protein, cause fatal neonatal mitochondrial disease. Am J Hum Genet. PMID 19463981
- Andrews B et al. (2013) Assembly factors for the membrane arm of human complex I. Proc Natl Acad Sci U S A. PMID 24191001
- Rhein VF et al. (2016) NDUFAF5 Hydroxylates NDUFS7 at an Early Stage in the Assembly of Human Complex I. J Biol Chem. PMID 27226634
- Vogel RO et al. (2007) Cytosolic signaling protein Ecsit also localizes to mitochondria where it interacts with chaperone NDUFAF1 and functions in complex I assembly. Genes Dev. PMID 17344420
- Rhein VF et al. (2013) NDUFAF7 methylates arginine 85 in the NDUFS2 subunit of human complex I. J Biol Chem. PMID 24089531
- Nouws J et al. (2010) Acyl-CoA dehydrogenase 9 is required for the biogenesis of oxidative phosphorylation complex I. Cell Metab. PMID 20816094
- Vogel RO et al. (2005) Human mitochondrial complex I assembly is mediated by NDUFAF1. FEBS J. PMID 16218961
- Dunning CJ et al. (2007) Human CIA30 is involved in the early assembly of mitochondrial complex I and mutations in its gene cause disease. EMBO J. PMID 17557076
- Signes A et al. (2018) Assembly of mammalian oxidative phosphorylation complexes I-V and supercomplexes. Essays Biochem. PMID 30030361
- Loeffen J et al. (1998) The first nuclear-encoded complex I mutation in a patient with Leigh syndrome. Am J Hum Genet. PMID 9837812
- Bianciardi L et al. (2016) Exome sequencing coupled with mRNA analysis identifies NDUFAF6 as a Leigh gene. Mol Genet Metab. PMID 27623250
- Saada A et al. (2008) C6ORF66 is an assembly factor of mitochondrial complex I. Am J Hum Genet. PMID 18179882
- Guerrero-Castillo S et al. (2017) The Assembly Pathway of Mitochondrial Respiratory Chain Complex I. Cell Metab. PMID 27720676
- Zurita Rendón O et al. . PMID 24838397
- Zurita Rendón O et al. (2016) A Mutation in the Flavin Adenine Dinucleotide-Dependent Oxidoreductase FOXRED1 Results in Cell-Type-Specific Assembly Defects in Oxidative Phosphorylation Complexes I and II. Mol Cell Biol. PMID 27215383
- Szklarczyk R et al. (2012) Iterative orthology prediction uncovers new mitochondrial proteins and identifies C12orf62 as the human ortholog of COX14, a protein involved in the assembly of cytochrome c oxidase. Genome Biol. PMID 22356826
- Stroud DA et al. (2016) Accessory subunits are integral for assembly and function of human mitochondrial complex I. Nature. PMID 27626371